Slc6a6: innate immunity interactions
Curated in InnateDB. Organism: Mus musculus.

Slc6a6 interacts with Tal1 (physical association; Slc6a6 dna). chromatin immunoprecipitation assay, hematopoietic progenitor cell, hematopoietic cell line, PMID 19346495